Pathway figure: Environmental Factors-Induced Oxidative Stress: Hormonal and Molecular Pathway Disruptions in Hypogonadism and Erectile Dysfunction
Paper: Environmental Factors-Induced Oxidative Stress: Hormonal and Molecular Pathway Disruptions in Hypogonadism and Erectile Dysfunction. Shubhadeep Roychoudhury, et al. Antioxidants (Basel). 2021 Jun;10(6):837. PMC8225220, F3

Caption: Probable mechanism of association of radiation-induced ROS with hypogonadism and ED. Nonionizing radiations damage the Leydig cells, which reduces testosterone synthesis and subsequent inhibition of spermatozoa. Such radiations negatively affect sperm parameters, including count, motility, morphology, viability and motility. Nonionizing radiations also stimulate NO activity, which along with ROS, brings about lipid peroxidation and damage to testicular tissues. These tissues are also damaged by apoptosis mediated by elevated ROS levels. Nonionizing radiation-induced ROS further causes DNA damage and decreases the concentration of histone kinase along with a reduction of SOD and glutathione peroxidase activity. Whereas ionizing radiations cause a decline in testosterone production by damaging Leydig cells and by inhibiting the activity of steroidogenic enzymes. Such radiations enhance LDH activity, which results in cellular damage. Damage to the penile smooth muscles and reduced ICP may cause ED. ED is also caused by decreased cGMP levels and damage to the corpus cavernosum, which are brought about by ionizing radiation-induced oxidative stress. Red arrows represent the increase and decrease of the respective substances and sperm parameters beyond harmful levels. (NO: nitric oxide, SOD: superoxide dismutase, LDH: lactate dehydrogenase, ICP: intracavernosal pressure, ODO: oxadiazoloquinoxalin-1-one, cGMP: cyclic guanosine monophosphate, ED: erectile dysfunction, ROS: reactive oxygen species).
